(S)-4-Hydroxymandelonitrile (cpd02346) in ModelSEED biochemistry

formula C8H7NO2, charge 0, mass 149.0; SMILES N#C[C@@H](O)c1ccc(O)cc1; InChIKey HOOOPXDSCKBLFG-MRVPVSSYSA-N

Synonyms: (2S)-hydroxy(4-hydroxyphenyl)acetonitrile

KEGG C03742; MetaCyc CPD-648; ChEBI 16660

Formed in:
- NADPH + O2 + H+ + (Z)-4-Hydroxyphenylacetaldehyde-oxime => 2 H2O + NADP + (S)-4-Hydroxymandelonitrile (rxn03993, EC 1.14.13.68)
- NADPH + O2 + H+ + 4-Hydroxybenzyl cyanide => H2O + NADP + (S)-4-Hydroxymandelonitrile (rxn17081)
- H2O + Dhurrin <=> beta-D-Glucose + (S)-4-Hydroxymandelonitrile (rxn25680, EC 3.2.1.-)
- O2 + 4-Hydroxybenzyl cyanide + Reduced flavin <=> H2O + H+ + (S)-4-Hydroxymandelonitrile + Flavin (rxn43817)
- H2O + Dhurrin <=> D-Glucose + (S)-4-Hydroxymandelonitrile (rxn44037)
- O2 + (E)-4-Hydroxyphenylacetaldehyde-oxime + Reduced flavin <=> 2 H2O + H+ + (S)-4-Hydroxymandelonitrile + Flavin (rxn47268, EC 1.14.14.37)
- O2 + (E)-4-Hydroxyphenylacetaldehyde-oxime + reduced [NADPH--hemoprotein reductase] <=> 2 H2O + H+ + (S)-4-Hydroxymandelonitrile + oxidized [NADPH--hemoprotein reductase] (rxn49206)
- O2 + 4-Hydroxybenzyl cyanide + reduced [NADPH--hemoprotein reductase] <=> H2O + H+ + (S)-4-Hydroxymandelonitrile + oxidized [NADPH--hemoprotein reductase] (rxn53007)
Consumed in:
- (S)-4-Hydroxymandelonitrile <=> HCN + p-Hydroxybenzaldehyde (rxn01935, EC 4.1.2.11)
- UDP-glucose + (S)-4-Hydroxymandelonitrile <=> UDP + H+ + Dhurrin (rxn02991, EC 2.4.1.85)
- UDP-glucose + (S)-4-Hydroxymandelonitrile <=> UDP + H+ + Taxiphyllin (rxn15358, EC 2.4.1.178)
- (S)-4-Hydroxymandelonitrile + UDP-GLUCOSE <=> UDP + H+ + Taxiphyllin (rxn17544, EC 2.4.1.178)
- (S)-4-Hydroxymandelonitrile + UDP-GLUCOSE <=> UDP + H+ + Dhurrin (rxn24291, EC 2.4.1.85)
- (S)-4-Hydroxymandelonitrile <=> (R)-4-hydroxymandelonitrile (rxn45656, EC 5.1.2.-)